Reaction: S-adenosyl-L-methionine:rRNA (guanine-N2-)-methyltransferase
KEGG reaction R07234

## Equation
S-Adenosyl-L-methionine + rRNA <=> S-Adenosyl-L-homocysteine + rRNA containing N2-methylguanine

## Compounds
* S-Adenosyl-L-methionine (C00019, C15H22N6O5S)
* S-Adenosyl-L-homocysteine (C00021, C14H20N6O5S)
* rRNA (C00240, C15H25O16P2R3)
* rRNA containing N2-methylguanine (C04153, C11H16N5O8P(C5H8O6PR)n(C5H8O6PR)n)

## Substrate-product pairs
* S-Adenosyl-L-methionine / S-Adenosyl-L-homocysteine (RC00003)

## Enzymes
* 16S rRNA (guanine966-N2)-methyltransferase (EC 2.1.1.171)
* 16S rRNA (guanine1207-N2)-methyltransferase (EC 2.1.1.172)
* 23S rRNA (guanine2445-N2)-methyltransferase (EC 2.1.1.173)
* 23S rRNA (guanine1835-N2)-methyltransferase (EC 2.1.1.174)

## Orthologs
* 16S rRNA (guanine1207-N2)-methyltransferase (rsmC, K00564): E. coli rsmC
* 16S rRNA (guanine966-N2)-methyltransferase (rsmD, K08316): E. coli rsmD
* 23S rRNA (guanine1835-N2)-methyltransferase (rlmG, K11391): E. coli rlmG
* 23S rRNA (guanine2069-N7)-methyltransferase / 23S rRNA (guanine2445-N2)-methyltransferase (rlmKL, K12297): E. coli rlmL

## Comment
* general reaction
* The enzyme ec 2.1.1.171 specifically methylates guanine966 at N2 in 16S rRNA.
* The enzyme ec 2.1.1.172 specifically methylates guanine1207 at N2 in 16S rRNA.
* The enzyme ec 2.1.1.173 specifically methylates guanine2445 at N2 in 23S rRNA.
* The enzyme ec 2.1.1.174 specifically methylates guanine1835 at N2 in 23S rRNA.

## Cross-references
* RHEA: 23551 42739 42743 42747
